A drug

Properties
* Formula: C53H69ClN2O14. 2Cl
* Exact mass: 1062.3814
* Mol weight: 1064.47

Efficacy
* Neuromuscular blocking agent

Targets
* CHRN (muscle type)

Pathways of the targets
* Neuroactive ligand-receptor interaction (hsa04080)

Class
* Musculo-skeletal system agent
* DG01742  Quaternary ammonium compound type muscle relaxant

The drug described above: Gantacurium chloride (USAN/INN)
KEGG drug D04303

Classification
* Drug groups > Musculo-skeletal system agent > DG01742  Quaternary ammonium compound type muscle relaxant
* Target-based classification of drugs > Ion channels > Ligand-gated ion channels > Acetylcholine (nicotinic) > CHRN (muscle type)

Comment
* Induces muscle paralysis as a surgical adjunct

Cross-references
* CAS: 213998-46-0
* PubChem: 47206233
* LigandBox: D04303
